Relations of Homo sapiens LINC01219 in Comparative Toxicogenomics Database, through Pathway Commons

LINC01219 is affected by all-trans-retinoic acid [PMID 33167477].